MNXR146369: R06603

Reaction: pyruvate (MNXM23) + salicylate (MNXM730078) = chorismate (MNXM337)
Mass and charge balanced.
Compounds:
- pyruvate (MNXM23; chebi:15361), C3H3O3, charge -1, SMILES CC(=O)C(=O)[O-]
- salicylate (MNXM730078; chebi:30762), C7H5O3, charge -1, SMILES O=C([O-])C1=C(O)C=CC=C1
- chorismate (MNXM337; chebi:29748), C10H8O6, charge -2, SMILES C=C(O[C@@H]1C=C(C(=O)[O-])C=C[C@H]1O)C(=O)[O-]

The same reaction in each source database:
- BiGG SALCS: Pyruvate + Salicylate = Chorismate
- KEGG R06603: Chorismate <=> Salicylate + Pyruvate
- ModelSEED rxn04455 (R06603; salicylate synthase): Chorismate = Pyruvate + SALC
